MNXR166576: reaction in the MetaNetX namespace

Reaction: a menaquinone [side 1] + dimethyl sulfide [side 2] + H2O [side 2] = a menaquinol [side 1] + dimethyl sulfoxide [side 2]
Not balanced or not checked. Transport between compartments.
Compounds:
- a menaquinone (MNXM1088960; rheaP:9537)
- dimethyl sulfide (MNXM444; chebi:17437), C2H6S, charge 0, SMILES CSC
- H2O (WATER; mnx:WATER), H2O, charge 0, SMILES [H]O[H]
- a menaquinol (MNXM1088961; rheaP:9539)
- dimethyl sulfoxide (MNXM745; chebi:28262), C2H6OS, charge 0, SMILES CS(C)=O

The same reaction in each source database:
- Rhea 29207: dimethyl sulfoxide(out) + a menaquinol(in) = dimethyl sulfide(out) + a menaquinone(in) + H2O(out)
